THG1L: innate immunity interactions
Curated in InnateDB. Organism: Homo sapiens.

ZNF524 interacts with THG1L (physical association). anti tag coimmunoprecipitation, epithelial cell, embryonic kidney cell line, PMID 26186194